Curated chemical-gene interactions, Comparative Toxicogenomics Database (part 2 of 3)
Organism: Rattus norvegicus

- [azoxystrobin co-treated with 2-chloro-N-(4-chlorobiphenyl-2-yl)nicotinamide co-treated with Chlorpyrifos co-treated with Glyphosate co-treated with imidacloprid co-treated with the compound] results in increased expression of GIT2 mRNA (PMID 33854195)
- [azoxystrobin co-treated with 2-chloro-N-(4-chlorobiphenyl-2-yl)nicotinamide co-treated with Chlorpyrifos co-treated with Glyphosate co-treated with imidacloprid co-treated with the compound] results in decreased expression of GLB1 mRNA (PMID 33854195)
- [azoxystrobin co-treated with 2-chloro-N-(4-chlorobiphenyl-2-yl)nicotinamide co-treated with Chlorpyrifos co-treated with Glyphosate co-treated with imidacloprid co-treated with the compound] results in increased expression of GNPDA2 mRNA (PMID 33854195)
- [azoxystrobin co-treated with 2-chloro-N-(4-chlorobiphenyl-2-yl)nicotinamide co-treated with Chlorpyrifos co-treated with Glyphosate co-treated with imidacloprid co-treated with the compound] results in increased expression of GPRASP3 mRNA (PMID 33854195)
- [azoxystrobin co-treated with 2-chloro-N-(4-chlorobiphenyl-2-yl)nicotinamide co-treated with Chlorpyrifos co-treated with Glyphosate co-treated with imidacloprid co-treated with the compound] results in increased expression of GRAMD1A mRNA (PMID 33854195)
- [azoxystrobin co-treated with 2-chloro-N-(4-chlorobiphenyl-2-yl)nicotinamide co-treated with Chlorpyrifos co-treated with Glyphosate co-treated with imidacloprid co-treated with the compound] results in decreased methylation of GRIA1 gene (PMID 33854195)
- [azoxystrobin co-treated with 2-chloro-N-(4-chlorobiphenyl-2-yl)nicotinamide co-treated with Chlorpyrifos co-treated with Glyphosate co-treated with imidacloprid co-treated with the compound] results in decreased expression of GRINA mRNA (PMID 33854195)
- [azoxystrobin co-treated with 2-chloro-N-(4-chlorobiphenyl-2-yl)nicotinamide co-treated with Chlorpyrifos co-treated with Glyphosate co-treated with imidacloprid co-treated with the compound] results in decreased methylation of GSDMA gene (PMID 33854195)
- [azoxystrobin co-treated with 2-chloro-N-(4-chlorobiphenyl-2-yl)nicotinamide co-treated with Chlorpyrifos co-treated with Glyphosate co-treated with imidacloprid co-treated with the compound] results in decreased expression of GSTK1 mRNA (PMID 33854195)
- [azoxystrobin co-treated with 2-chloro-N-(4-chlorobiphenyl-2-yl)nicotinamide co-treated with Chlorpyrifos co-treated with Glyphosate co-treated with imidacloprid co-treated with the compound] results in decreased methylation of HAPSTR2 gene (PMID 33854195)
- [azoxystrobin co-treated with 2-chloro-N-(4-chlorobiphenyl-2-yl)nicotinamide co-treated with Chlorpyrifos co-treated with Glyphosate co-treated with imidacloprid co-treated with the compound] results in decreased expression of HARS1 mRNA (PMID 33854195)
- [azoxystrobin co-treated with 2-chloro-N-(4-chlorobiphenyl-2-yl)nicotinamide co-treated with Chlorpyrifos co-treated with Glyphosate co-treated with imidacloprid co-treated with the compound] results in decreased expression of HEBP1 mRNA (PMID 33854195)
- [azoxystrobin co-treated with 2-chloro-N-(4-chlorobiphenyl-2-yl)nicotinamide co-treated with Chlorpyrifos co-treated with Glyphosate co-treated with imidacloprid co-treated with the compound] results in increased expression of HES1 mRNA (PMID 33854195)
- [azoxystrobin co-treated with 2-chloro-N-(4-chlorobiphenyl-2-yl)nicotinamide co-treated with Chlorpyrifos co-treated with Glyphosate co-treated with imidacloprid co-treated with the compound] results in decreased expression of HS3ST3B1 mRNA (PMID 33854195)
- [azoxystrobin co-treated with 2-chloro-N-(4-chlorobiphenyl-2-yl)nicotinamide co-treated with Chlorpyrifos co-treated with Glyphosate co-treated with imidacloprid co-treated with the compound] results in decreased expression of HSD11B2 mRNA (PMID 33854195)
- [azoxystrobin co-treated with 2-chloro-N-(4-chlorobiphenyl-2-yl)nicotinamide co-treated with Chlorpyrifos co-treated with Glyphosate co-treated with imidacloprid co-treated with the compound] results in decreased expression of HSD17B10 mRNA (PMID 33854195)
- [azoxystrobin co-treated with 2-chloro-N-(4-chlorobiphenyl-2-yl)nicotinamide co-treated with Chlorpyrifos co-treated with Glyphosate co-treated with imidacloprid co-treated with the compound] results in increased expression of HSD17B2 mRNA (PMID 33854195)
- [azoxystrobin co-treated with 2-chloro-N-(4-chlorobiphenyl-2-yl)nicotinamide co-treated with Chlorpyrifos co-treated with Glyphosate co-treated with imidacloprid co-treated with the compound] results in decreased expression of HSPA1B mRNA (PMID 33854195)
- [azoxystrobin co-treated with 2-chloro-N-(4-chlorobiphenyl-2-yl)nicotinamide co-treated with Chlorpyrifos co-treated with Glyphosate co-treated with imidacloprid co-treated with the compound] results in decreased expression of HSPBP1 mRNA (PMID 33854195)
- [azoxystrobin co-treated with 2-chloro-N-(4-chlorobiphenyl-2-yl)nicotinamide co-treated with Chlorpyrifos co-treated with Glyphosate co-treated with imidacloprid co-treated with the compound] results in increased expression of IER3 mRNA (PMID 33854195)
- [azoxystrobin co-treated with 2-chloro-N-(4-chlorobiphenyl-2-yl)nicotinamide co-treated with Chlorpyrifos co-treated with Glyphosate co-treated with imidacloprid co-treated with the compound] results in increased methylation of IFNA12L gene (PMID 33854195)
- [azoxystrobin co-treated with 2-chloro-N-(4-chlorobiphenyl-2-yl)nicotinamide co-treated with Chlorpyrifos co-treated with Glyphosate co-treated with imidacloprid co-treated with the compound] results in decreased expression of IGFBP1 mRNA (PMID 33854195)
- [azoxystrobin co-treated with 2-chloro-N-(4-chlorobiphenyl-2-yl)nicotinamide co-treated with Chlorpyrifos co-treated with Glyphosate co-treated with imidacloprid co-treated with the compound] results in increased methylation of IGKV2-112L2 gene (PMID 33854195)
- [azoxystrobin co-treated with 2-chloro-N-(4-chlorobiphenyl-2-yl)nicotinamide co-treated with Chlorpyrifos co-treated with Glyphosate co-treated with imidacloprid co-treated with the compound] results in increased expression of INPP5F mRNA (PMID 33854195)
- [azoxystrobin co-treated with 2-chloro-N-(4-chlorobiphenyl-2-yl)nicotinamide co-treated with Chlorpyrifos co-treated with Glyphosate co-treated with imidacloprid co-treated with the compound] results in increased expression of IQCB1 mRNA (PMID 33854195)
- [azoxystrobin co-treated with 2-chloro-N-(4-chlorobiphenyl-2-yl)nicotinamide co-treated with Chlorpyrifos co-treated with Glyphosate co-treated with imidacloprid co-treated with the compound] results in decreased expression of IRF2BP2 mRNA (PMID 33854195)
- [azoxystrobin co-treated with 2-chloro-N-(4-chlorobiphenyl-2-yl)nicotinamide co-treated with Chlorpyrifos co-treated with Glyphosate co-treated with imidacloprid co-treated with the compound] results in decreased expression of ITPRIP mRNA (PMID 33854195)
- [azoxystrobin co-treated with 2-chloro-N-(4-chlorobiphenyl-2-yl)nicotinamide co-treated with Chlorpyrifos co-treated with Glyphosate co-treated with imidacloprid co-treated with the compound] results in increased expression of JUNB mRNA (PMID 33854195)
- [azoxystrobin co-treated with 2-chloro-N-(4-chlorobiphenyl-2-yl)nicotinamide co-treated with Chlorpyrifos co-treated with Glyphosate co-treated with imidacloprid co-treated with the compound] results in increased methylation of KATNIP gene (PMID 33854195)
- [azoxystrobin co-treated with 2-chloro-N-(4-chlorobiphenyl-2-yl)nicotinamide co-treated with Chlorpyrifos co-treated with Glyphosate co-treated with imidacloprid co-treated with the compound] results in increased expression of KHDC4 mRNA (PMID 33854195)
- [azoxystrobin co-treated with 2-chloro-N-(4-chlorobiphenyl-2-yl)nicotinamide co-treated with Chlorpyrifos co-treated with Glyphosate co-treated with imidacloprid co-treated with the compound] results in increased expression of KLF10 mRNA (PMID 33854195)
- [azoxystrobin co-treated with 2-chloro-N-(4-chlorobiphenyl-2-yl)nicotinamide co-treated with Chlorpyrifos co-treated with Glyphosate co-treated with imidacloprid co-treated with the compound] results in decreased expression of KLF2 mRNA (PMID 33854195)
- [azoxystrobin co-treated with 2-chloro-N-(4-chlorobiphenyl-2-yl)nicotinamide co-treated with Chlorpyrifos co-treated with Glyphosate co-treated with imidacloprid co-treated with the compound] results in increased methylation of KLHL10 gene (PMID 33854195)
- [azoxystrobin co-treated with 2-chloro-N-(4-chlorobiphenyl-2-yl)nicotinamide co-treated with Chlorpyrifos co-treated with Glyphosate co-treated with imidacloprid co-treated with the compound] results in decreased expression of LGALSL mRNA (PMID 33854195)
- [azoxystrobin co-treated with 2-chloro-N-(4-chlorobiphenyl-2-yl)nicotinamide co-treated with Chlorpyrifos co-treated with Glyphosate co-treated with imidacloprid co-treated with the compound] results in decreased methylation of LHX2 gene (PMID 33854195)
- [azoxystrobin co-treated with 2-chloro-N-(4-chlorobiphenyl-2-yl)nicotinamide co-treated with Chlorpyrifos co-treated with Glyphosate co-treated with imidacloprid co-treated with the compound] results in increased expression of LILRB3 mRNA (PMID 33854195)
- [azoxystrobin co-treated with 2-chloro-N-(4-chlorobiphenyl-2-yl)nicotinamide co-treated with Chlorpyrifos co-treated with Glyphosate co-treated with imidacloprid co-treated with the compound] results in decreased expression of LITAF mRNA (PMID 33854195)
- [azoxystrobin co-treated with 2-chloro-N-(4-chlorobiphenyl-2-yl)nicotinamide co-treated with Chlorpyrifos co-treated with Glyphosate co-treated with imidacloprid co-treated with the compound] results in decreased expression of LNX2 mRNA (PMID 33854195)
- [azoxystrobin co-treated with 2-chloro-N-(4-chlorobiphenyl-2-yl)nicotinamide co-treated with Chlorpyrifos co-treated with Glyphosate co-treated with imidacloprid co-treated with the compound] results in increased methylation of LOXL3 gene (PMID 33854195)
- [azoxystrobin co-treated with 2-chloro-N-(4-chlorobiphenyl-2-yl)nicotinamide co-treated with Chlorpyrifos co-treated with Glyphosate co-treated with imidacloprid co-treated with the compound] results in increased methylation of LPCAT1 gene (PMID 33854195)
- [azoxystrobin co-treated with 2-chloro-N-(4-chlorobiphenyl-2-yl)nicotinamide co-treated with Chlorpyrifos co-treated with Glyphosate co-treated with imidacloprid co-treated with the compound] results in increased methylation of LPGAT1 gene (PMID 33854195)
- [azoxystrobin co-treated with 2-chloro-N-(4-chlorobiphenyl-2-yl)nicotinamide co-treated with Chlorpyrifos co-treated with Glyphosate co-treated with imidacloprid co-treated with the compound] results in increased expression of LPIN3 mRNA (PMID 33854195)
- [azoxystrobin co-treated with 2-chloro-N-(4-chlorobiphenyl-2-yl)nicotinamide co-treated with Chlorpyrifos co-treated with Glyphosate co-treated with imidacloprid co-treated with the compound] results in decreased expression of LTA4H mRNA (PMID 33854195)
- [azoxystrobin co-treated with 2-chloro-N-(4-chlorobiphenyl-2-yl)nicotinamide co-treated with Chlorpyrifos co-treated with Glyphosate co-treated with imidacloprid co-treated with the compound] results in increased methylation of LURAP1L gene (PMID 33854195)
- [azoxystrobin co-treated with 2-chloro-N-(4-chlorobiphenyl-2-yl)nicotinamide co-treated with Chlorpyrifos co-treated with Glyphosate co-treated with imidacloprid co-treated with the compound] results in decreased expression of MAPKAPK2 mRNA (PMID 33854195)
- [azoxystrobin co-treated with 2-chloro-N-(4-chlorobiphenyl-2-yl)nicotinamide co-treated with Chlorpyrifos co-treated with Glyphosate co-treated with imidacloprid co-treated with the compound] results in increased expression of MARF1 mRNA (PMID 33854195)
- [azoxystrobin co-treated with 2-chloro-N-(4-chlorobiphenyl-2-yl)nicotinamide co-treated with Chlorpyrifos co-treated with Glyphosate co-treated with imidacloprid co-treated with the compound] results in increased expression of MED12L mRNA (PMID 33854195)
- [azoxystrobin co-treated with 2-chloro-N-(4-chlorobiphenyl-2-yl)nicotinamide co-treated with Chlorpyrifos co-treated with Glyphosate co-treated with imidacloprid co-treated with the compound] results in increased expression of METTL14 mRNA (PMID 33854195)
- [azoxystrobin co-treated with 2-chloro-N-(4-chlorobiphenyl-2-yl)nicotinamide co-treated with Chlorpyrifos co-treated with Glyphosate co-treated with imidacloprid co-treated with the compound] results in increased methylation of MFAP5 gene (PMID 33854195)
- [azoxystrobin co-treated with 2-chloro-N-(4-chlorobiphenyl-2-yl)nicotinamide co-treated with Chlorpyrifos co-treated with Glyphosate co-treated with imidacloprid co-treated with the compound] results in decreased expression of MIF mRNA (PMID 33854195)
- [azoxystrobin co-treated with 2-chloro-N-(4-chlorobiphenyl-2-yl)nicotinamide co-treated with Chlorpyrifos co-treated with Glyphosate co-treated with imidacloprid co-treated with the compound] results in decreased expression of MIR122 mRNA (PMID 34626815)
- [azoxystrobin co-treated with 2-chloro-N-(4-chlorobiphenyl-2-yl)nicotinamide co-treated with Chlorpyrifos co-treated with Glyphosate co-treated with imidacloprid co-treated with the compound] results in decreased expression of MIR130A mRNA (PMID 34626815)
- [azoxystrobin co-treated with 2-chloro-N-(4-chlorobiphenyl-2-yl)nicotinamide co-treated with Chlorpyrifos co-treated with Glyphosate co-treated with imidacloprid co-treated with the compound] results in increased expression of MIR146A mRNA (PMID 34626815)
- [azoxystrobin co-treated with 2-chloro-N-(4-chlorobiphenyl-2-yl)nicotinamide co-treated with Chlorpyrifos co-treated with Glyphosate co-treated with imidacloprid co-treated with the compound] results in decreased expression of MIR193 mRNA (PMID 34626815)
- [azoxystrobin co-treated with 2-chloro-N-(4-chlorobiphenyl-2-yl)nicotinamide co-treated with Chlorpyrifos co-treated with Glyphosate co-treated with imidacloprid co-treated with the compound] results in decreased expression of MIR22 mRNA (PMID 34626815)
- [azoxystrobin co-treated with 2-chloro-N-(4-chlorobiphenyl-2-yl)nicotinamide co-treated with Chlorpyrifos co-treated with Glyphosate co-treated with imidacloprid co-treated with the compound] results in decreased expression of MIR32 mRNA (PMID 34626815)
- [azoxystrobin co-treated with 2-chloro-N-(4-chlorobiphenyl-2-yl)nicotinamide co-treated with Chlorpyrifos co-treated with Glyphosate co-treated with imidacloprid co-treated with the compound] results in decreased expression of MIR33 mRNA (PMID 34626815)
- [azoxystrobin co-treated with 2-chloro-N-(4-chlorobiphenyl-2-yl)nicotinamide co-treated with Chlorpyrifos co-treated with Glyphosate co-treated with imidacloprid co-treated with the compound] results in increased expression of MIR486 mRNA (PMID 34626815)
- [azoxystrobin co-treated with 2-chloro-N-(4-chlorobiphenyl-2-yl)nicotinamide co-treated with Chlorpyrifos co-treated with Glyphosate co-treated with imidacloprid co-treated with the compound] results in decreased expression of MLYCD mRNA (PMID 33854195)
- [azoxystrobin co-treated with 2-chloro-N-(4-chlorobiphenyl-2-yl)nicotinamide co-treated with Chlorpyrifos co-treated with Glyphosate co-treated with imidacloprid co-treated with the compound] results in decreased expression of MOCS2 mRNA (PMID 33854195)
- [azoxystrobin co-treated with 2-chloro-N-(4-chlorobiphenyl-2-yl)nicotinamide co-treated with Chlorpyrifos co-treated with Glyphosate co-treated with imidacloprid co-treated with the compound] results in increased expression of MORC3 mRNA (PMID 33854195)
- [azoxystrobin co-treated with 2-chloro-N-(4-chlorobiphenyl-2-yl)nicotinamide co-treated with Chlorpyrifos co-treated with Glyphosate co-treated with imidacloprid co-treated with the compound] results in increased expression of MRGBP mRNA (PMID 33854195)
- [azoxystrobin co-treated with 2-chloro-N-(4-chlorobiphenyl-2-yl)nicotinamide co-treated with Chlorpyrifos co-treated with Glyphosate co-treated with imidacloprid co-treated with the compound] results in increased expression of MRNIP mRNA (PMID 33854195)
- [azoxystrobin co-treated with 2-chloro-N-(4-chlorobiphenyl-2-yl)nicotinamide co-treated with Chlorpyrifos co-treated with Glyphosate co-treated with imidacloprid co-treated with the compound] results in decreased expression of MRPL44 mRNA (PMID 33854195)
- [azoxystrobin co-treated with 2-chloro-N-(4-chlorobiphenyl-2-yl)nicotinamide co-treated with Chlorpyrifos co-treated with Glyphosate co-treated with imidacloprid co-treated with the compound] results in decreased expression of MRPS18B mRNA (PMID 33854195)
- [azoxystrobin co-treated with 2-chloro-N-(4-chlorobiphenyl-2-yl)nicotinamide co-treated with Chlorpyrifos co-treated with Glyphosate co-treated with imidacloprid co-treated with the compound] results in decreased expression of MTARC1 mRNA (PMID 33854195)
- [azoxystrobin co-treated with 2-chloro-N-(4-chlorobiphenyl-2-yl)nicotinamide co-treated with Chlorpyrifos co-treated with Glyphosate co-treated with imidacloprid co-treated with the compound] results in decreased expression of MYO10 mRNA (PMID 33854195)
- [azoxystrobin co-treated with 2-chloro-N-(4-chlorobiphenyl-2-yl)nicotinamide co-treated with Chlorpyrifos co-treated with Glyphosate co-treated with imidacloprid co-treated with the compound] results in increased expression of N4BP2L2 mRNA (PMID 33854195)
- [azoxystrobin co-treated with 2-chloro-N-(4-chlorobiphenyl-2-yl)nicotinamide co-treated with Chlorpyrifos co-treated with Glyphosate co-treated with imidacloprid co-treated with the compound] results in increased expression of NAE1 mRNA (PMID 33854195)
- [azoxystrobin co-treated with 2-chloro-N-(4-chlorobiphenyl-2-yl)nicotinamide co-treated with Chlorpyrifos co-treated with Glyphosate co-treated with imidacloprid co-treated with the compound] results in increased methylation of NDUFB11 gene (PMID 33854195)
- [azoxystrobin co-treated with 2-chloro-N-(4-chlorobiphenyl-2-yl)nicotinamide co-treated with Chlorpyrifos co-treated with Glyphosate co-treated with imidacloprid co-treated with the compound] results in increased expression of NFE2 mRNA (PMID 33854195)
- [azoxystrobin co-treated with 2-chloro-N-(4-chlorobiphenyl-2-yl)nicotinamide co-treated with Chlorpyrifos co-treated with Glyphosate co-treated with imidacloprid co-treated with the compound] results in decreased expression of NFIL3 mRNA (PMID 33854195)
- [azoxystrobin co-treated with 2-chloro-N-(4-chlorobiphenyl-2-yl)nicotinamide co-treated with Chlorpyrifos co-treated with Glyphosate co-treated with imidacloprid co-treated with the compound] results in increased expression of NR0B2 mRNA (PMID 33854195)
- [azoxystrobin co-treated with 2-chloro-N-(4-chlorobiphenyl-2-yl)nicotinamide co-treated with Chlorpyrifos co-treated with Glyphosate co-treated with imidacloprid co-treated with the compound] results in increased expression of NR1D1 mRNA (PMID 33854195)
- [azoxystrobin co-treated with 2-chloro-N-(4-chlorobiphenyl-2-yl)nicotinamide co-treated with Chlorpyrifos co-treated with Glyphosate co-treated with imidacloprid co-treated with the compound] results in increased expression of NR1D2 mRNA (PMID 33854195)
- [azoxystrobin co-treated with 2-chloro-N-(4-chlorobiphenyl-2-yl)nicotinamide co-treated with Chlorpyrifos co-treated with Glyphosate co-treated with imidacloprid co-treated with the compound] results in decreased expression of NUCKS1 mRNA (PMID 33854195)
- [azoxystrobin co-treated with 2-chloro-N-(4-chlorobiphenyl-2-yl)nicotinamide co-treated with Chlorpyrifos co-treated with Glyphosate co-treated with imidacloprid co-treated with the compound] results in increased methylation of OLR943 gene (PMID 33854195)
- [azoxystrobin co-treated with 2-chloro-N-(4-chlorobiphenyl-2-yl)nicotinamide co-treated with Chlorpyrifos co-treated with Glyphosate co-treated with imidacloprid co-treated with the compound] results in decreased expression of OPLAH mRNA (PMID 33854195)
- [azoxystrobin co-treated with 2-chloro-N-(4-chlorobiphenyl-2-yl)nicotinamide co-treated with Chlorpyrifos co-treated with Glyphosate co-treated with imidacloprid co-treated with the compound] results in decreased methylation of ORAI3 gene (PMID 33854195)
- [azoxystrobin co-treated with 2-chloro-N-(4-chlorobiphenyl-2-yl)nicotinamide co-treated with Chlorpyrifos co-treated with Glyphosate co-treated with imidacloprid co-treated with the compound] results in decreased methylation of PABIR1 gene (PMID 33854195)
- [azoxystrobin co-treated with 2-chloro-N-(4-chlorobiphenyl-2-yl)nicotinamide co-treated with Chlorpyrifos co-treated with Glyphosate co-treated with imidacloprid co-treated with the compound] results in increased methylation of PARPBP gene (PMID 33854195)
- [azoxystrobin co-treated with 2-chloro-N-(4-chlorobiphenyl-2-yl)nicotinamide co-treated with Chlorpyrifos co-treated with Glyphosate co-treated with imidacloprid co-treated with the compound] results in decreased expression of PDLIM1 mRNA (PMID 33854195)
- [azoxystrobin co-treated with 2-chloro-N-(4-chlorobiphenyl-2-yl)nicotinamide co-treated with Chlorpyrifos co-treated with Glyphosate co-treated with imidacloprid co-treated with the compound] results in increased expression of PDP1 mRNA (PMID 33854195)
- [azoxystrobin co-treated with 2-chloro-N-(4-chlorobiphenyl-2-yl)nicotinamide co-treated with Chlorpyrifos co-treated with Glyphosate co-treated with imidacloprid co-treated with the compound] results in decreased methylation of PDZD2 gene (PMID 33854195)
- [azoxystrobin co-treated with 2-chloro-N-(4-chlorobiphenyl-2-yl)nicotinamide co-treated with Chlorpyrifos co-treated with Glyphosate co-treated with imidacloprid co-treated with the compound] results in decreased expression of PER1 mRNA (PMID 33854195)
- [azoxystrobin co-treated with 2-chloro-N-(4-chlorobiphenyl-2-yl)nicotinamide co-treated with Chlorpyrifos co-treated with Glyphosate co-treated with imidacloprid co-treated with the compound] results in increased expression of PER3 mRNA (PMID 33854195)
- [azoxystrobin co-treated with 2-chloro-N-(4-chlorobiphenyl-2-yl)nicotinamide co-treated with Chlorpyrifos co-treated with Glyphosate co-treated with imidacloprid co-treated with the compound] results in decreased expression of PGK1 mRNA (PMID 33854195)
- [azoxystrobin co-treated with 2-chloro-N-(4-chlorobiphenyl-2-yl)nicotinamide co-treated with Chlorpyrifos co-treated with Glyphosate co-treated with imidacloprid co-treated with the compound] results in increased expression of PIAS3 mRNA (PMID 33854195)
- [azoxystrobin co-treated with 2-chloro-N-(4-chlorobiphenyl-2-yl)nicotinamide co-treated with Chlorpyrifos co-treated with Glyphosate co-treated with imidacloprid co-treated with the compound] results in increased expression of PIP4P1 mRNA (PMID 33854195)
- [azoxystrobin co-treated with 2-chloro-N-(4-chlorobiphenyl-2-yl)nicotinamide co-treated with Chlorpyrifos co-treated with Glyphosate co-treated with imidacloprid co-treated with the compound] results in increased expression of PLEKHG5 mRNA (PMID 33854195)
- [azoxystrobin co-treated with 2-chloro-N-(4-chlorobiphenyl-2-yl)nicotinamide co-treated with Chlorpyrifos co-treated with Glyphosate co-treated with imidacloprid co-treated with the compound] results in increased expression of PLK2 mRNA (PMID 33854195)
- [azoxystrobin co-treated with 2-chloro-N-(4-chlorobiphenyl-2-yl)nicotinamide co-treated with Chlorpyrifos co-treated with Glyphosate co-treated with imidacloprid co-treated with the compound] results in decreased methylation of PLPP4 gene (PMID 33854195)
- [azoxystrobin co-treated with 2-chloro-N-(4-chlorobiphenyl-2-yl)nicotinamide co-treated with Chlorpyrifos co-treated with Glyphosate co-treated with imidacloprid co-treated with the compound] results in decreased expression of PMVK mRNA (PMID 33854195)
- [azoxystrobin co-treated with 2-chloro-N-(4-chlorobiphenyl-2-yl)nicotinamide co-treated with Chlorpyrifos co-treated with Glyphosate co-treated with imidacloprid co-treated with the compound] results in decreased expression of PNKD mRNA (PMID 33854195)
- [azoxystrobin co-treated with 2-chloro-N-(4-chlorobiphenyl-2-yl)nicotinamide co-treated with Chlorpyrifos co-treated with Glyphosate co-treated with imidacloprid co-treated with the compound] results in decreased expression of PNRC1 mRNA (PMID 33854195)
- [azoxystrobin co-treated with 2-chloro-N-(4-chlorobiphenyl-2-yl)nicotinamide co-treated with Chlorpyrifos co-treated with Glyphosate co-treated with imidacloprid co-treated with the compound] results in decreased methylation of POR gene (PMID 33854195)
- [azoxystrobin co-treated with 2-chloro-N-(4-chlorobiphenyl-2-yl)nicotinamide co-treated with Chlorpyrifos co-treated with Glyphosate co-treated with imidacloprid co-treated with the compound] results in decreased expression of PPARD mRNA (PMID 33854195)
- [azoxystrobin co-treated with 2-chloro-N-(4-chlorobiphenyl-2-yl)nicotinamide co-treated with Chlorpyrifos co-treated with Glyphosate co-treated with imidacloprid co-treated with the compound] results in increased expression of PRDM15 mRNA (PMID 33854195)
- [azoxystrobin co-treated with 2-chloro-N-(4-chlorobiphenyl-2-yl)nicotinamide co-treated with Chlorpyrifos co-treated with Glyphosate co-treated with imidacloprid co-treated with the compound] results in decreased expression of PRELID2 mRNA (PMID 33854195)
- [azoxystrobin co-treated with 2-chloro-N-(4-chlorobiphenyl-2-yl)nicotinamide co-treated with Chlorpyrifos co-treated with Glyphosate co-treated with imidacloprid co-treated with the compound] results in decreased expression of PRELP mRNA (PMID 33854195)
- [azoxystrobin co-treated with 2-chloro-N-(4-chlorobiphenyl-2-yl)nicotinamide co-treated with Chlorpyrifos co-treated with Glyphosate co-treated with imidacloprid co-treated with the compound] results in decreased expression of PROSER2 mRNA (PMID 33854195)

Compound: Thiabendazole (MeSH D013827)
